Pathway figure: In vivo reverse cholesterol transport (RCT) pathway
Paper: Roles of Reconstituted High-Density Lipoprotein Nanoparticles in Cardiovascular Disease: A New Paradigm for Drug Discovery. Jiansheng Huang, et al. Int J Mol Sci. 2020 Feb;21(3):739. PMC7037452, F1

Caption: In vivo reverse cholesterol transport (RCT) pathway. Modified low-density lipoproteins (LDLs) are recognized by scavenger receptor A (SRA) and taken up by macrophages, which lead to the formation of a foam cell. Apolipoprotein AI (ApoAI) or nascent high-density lipoproteins (HDLs) promote the cholesterol efflux from foam cells by interacting with ATP-binding cassette transporters (ABC1) ABCA1 or ABCG1. Free cholesterol in HDLs is esterified into cholesteryl ester (CE) by lecithin cholesterol acyltransferase (LCAT) to produce the mature HDL. Liver scavenger receptor class B type I (SR-BI) is responsible for recognition of HDLs and promotes the uptake of cholesterol. CE is de-esterified and converted into bile acid, which is secreted into the bile. In humans, CE can be transported onto ApoB by cholesterol ester transport protein (CETP) and leads to the formation of LDLs or very low-density lipoproteins (VLDLs).
